Propanoate degradation in Mycolicibacterium smegmatis (strain ATCC 700084 / mc(2)155) (Mycobacterium smegmatis)

Class: Organic acid metabolism

Member: Aconitate hydratase A, gene acnA (MSMEG_3143), UniProt A0QX20, EC 4.2.1.3, 4.2.1.99
  citrate = D-threo-isocitrate [RHEA:10336]
  (2S,3R)-3-hydroxybutane-1,2,3-tricarboxylate = 2-methyl-cis-aconitate + H2O [RHEA:17941]
  Cofactors: [4Fe-4S] cluster
  Evidence for the pathway: by similarity
